# Bifunctional (p)ppGpp synthase/hydrolase SpoT (spoT, b3650, UniProt P0AG24); also called GTP pyrophosphokinase, (p)ppGpp synthase, ATP:GTP 3'-pyrophosphotransferase, Stringent response-like protein, ppGpp synthase II, Guanosine-3',5'-bis(diphosphate) 3'-pyrophosphohydrolase, Penta-phosphate guanosine-3'-pyrophosphohydrolase, (ppGpp)ase

Organism: Escherichia coli K-12 MG1655
EC: 2.7.6.5, 3.1.7.2
Location: Cytoplasm.
General function: Involved in catalytic activity
Specific function: In eubacteria ppGpp (guanosine 3'-diphosphate 5-' diphosphate) is a mediator of the stringent response that coordinates a variety of cellular activities in response to changes in nutritional abundance. This enzyme catalyzes both the synthesis and degradation of ppGpp. The second messengers ppGpp and c-di-GMP together control biofilm formation in response to translational stress; ppGpp represses biofilm formation while c- di-GMP induces it

## Metabolites
Adenosine monophosphate; Adenosine triphosphate; Guanosine 3',5'-bis(diphosphate); Guanosine 3'-diphosphate 5'-triphosphate; Guanosine diphosphate; Guanosine triphosphate; Hydrogen ion; Pyrophosphate; Water

## Gene Ontology
Function: catalytic activity
Process: cellular nitrogen compound metabolic process; guanosine metabolic process; guanosine tetraphosphate metabolic process; metabolic process; nitrogen compound metabolic process; nucleobase, nucleoside and nucleotide metabolic process; nucleobase, nucleoside, nucleotide and nucleic acid metabolic process; nucleoside metabolic process; purine ribonucleoside metabolic process; ribonucleoside metabolic process

## References
PMID 9278503, PMID 19460094, PMID 7686882, PMID 12596879, PMID 16738553, PMID 17616600, PMID 2549050, PMID 15292126, PMID 2005134